# Slc50a1
Organism: Mus musculus
Protein name: Sugar transporter SWEET1

Receptors in cell-cell communication lists:
1. Crhr2 (Corticotropin-releasing hormone receptor 2): listed by ConnectomeDB2025; inferred from the human pair; PMID 11329063